Estrone
Pan troglodytes, Comparative Toxicogenomics Database, MeSH D004970

Interactions in context:
- Estrone inhibits the reaction [CYP3A4 protein results in increased oxidation of 7-benzyloxy-4-trifluoromethylcoumarin] (PMID 19299527)
